Data on one enzyme class from the literature (BRENDA)
Reaction: 3-deacetyl-3-(1-hydroxyethyl)bacteriochlorophyllide a + NAD+ = bacteriochlorophyllide a + NADH + H+
Natural substrates and products in Chlorobaculum tepidum: 3-(hydroxy)ethyl-13-hydroxy-pheophorbide a + NAD+ -> 3-acetyl-13-hydroxy-pheophorbide a + NADH + H+ [Lange 2015]; 3-hydroxyethyl chlorophyllide a + NAD+ -> bacteriopheophorbide a + NADH + H+ [Lange 2015]; bacteriopheophorbide a + NAD+ -> 3-hydroxyethyl-bacteriopheophorbide a + NADH + H+ [Lange 2015]; no activity with 3-hydroxyethyl-bacteriochlorophyll a [Lange 2015]; 31R-3-(1-hydroxyethyl)-bacteriochlorophyllide a + NAD+ -> bacteriochlorophyllide a + NADH + H+ [Teramura 2019]; 31R-3-(1-hydroxyethyl)-chlorophyllide a + NAD+ -> 3-acetylchlorophyllide a + NADH + H+ [Teramura 2019]
Substrates and products in Chlorobaculum tepidum: 3(1)R-3-(1-hydroxyethyl)-bacteriochlorophyllide a + NAD+ <=> bacteriochlorophyllide a + NADH + H+ [Teramura 2019]; 3(1)R-3-(1-hydroxyethyl)-chlorophyllide a + NAD+ <=> 3-acetylchlorophyllide a + NADH + H+ [Teramura 2019]; 3-acetylchlorophyllide a + NADH + H+ <=> 3(1)R-3-(1-hydroxyethyl)-chlorophyllide a + NAD+ [Teramura 2019]; bacteriochlorophyllide a + NADH + H+ <=> 3(1)R-3-(1-hydroxyethyl)-bacteriochlorophyllide a + NAD+ [Teramura 2019]; BchC preferentially oxidizes 31R-3-(1-hydroxyethyl)-chlorophyllide a and 31R-3-(1-hydroxyethyl)-bacteriochlorophyllide a in the presence of NAD+ to 3-acetylchlorophyllide a and bacteriochlorophyllide a, respectively, leaving the unreacted 31S-epimers. In the reverse reaction, BchC with NADH predominately produces 31R-epimeric alcohols from the 3-acetyl-(bacterio)chlorins. 31R-selectivity, overview. While most naturally occurring (B)Chls including BChl a have a magnesium ion at the center of the cyclic tetrapyrrole ring, zinc-chelated BChl a has been found in some organisms. BchC exhibits oxidation activity on zinc 3-(1-hydroxyethyl)-pheophorbide (Zn-3HE-Pheide) a, albeit at a low level, where the R-epimer is consumed as a substrate to a greater extent than is the S-epimer. The reduction of Zn-3Ac-Pheide a by BchC in the presence of NADH is also observed, predominantly producing the R-epimer of Zn-3HE-Pheide a. The chlorin pigments lacking a central metal, 3HE-Pheide a and 3Ac-Pheide a, are not suitable for substrates of BchC in the presence of NAD+ or NADH, respectively. Thus, the central metal atoms, Mg and Zn, in the substrates are necessary for BchC-catalyzed reaction. Determination of the 31-stereochemistry of 3HEChlide a and 3HE-BChlide a, overview [Teramura 2019]; zinc 3-(1-hydroxyethyl)-pheophorbide + NAD+ <=> zinc 3-acetyl-(1-hydroxyethyl)-pheophorbide + NADH + H+ (the R-epimer is consumed as a substrate to a greater extent than is the S-epimer. The R-epimer is consumed as a substrate in the reverse reaction to a greater extent than is the S-epimer) [Teramura 2019]
Cofactors in Chlorobaculum tepidum: NAD+ [Lange 2015, Teramura 2019]
Metals and ions in Chlorobaculum tepidum: Zn2+ (required) [Lange 2015]; BchC protein is a zinc-independent dehydrogenase [Teramura 2019]
Function in Chlorobaculum tepidum: metabolism (BchC oxidoreductase is involved in bacteriochlorophyll a biosynthesis. The presence of BchC accelerates the 3-vinyl hydration by BchF hydratase of Chlorobaculum tepidum during conversion of chlorophyllide a to 3-acetyl-chlorophyllide a through 3-(1-hydroxyethyl)-chlorophyllide a, indicating that these enzymes work cooperatively to promote efficient bacteriochlorophyll a biosynthesis) [Teramura 2019]; metabolism (the enzyme is involved in bacteriochlorophyll a biosynthesis. The presence of BchC accelerates the 3-vinyl hydration by BchF hydratase of Chlorobaculum tepidum during conversion of chlorophyllide a to 3-acetyl-chlorophyllide a through 3-(1-hydroxyethyl)-chlorophyllide a, indicating that these enzymes work cooperatively to promote efficient bacteriochlorophyll a biosynthesis) [Teramura 2019]; physiological function (BchC of Chlorobaculum tepidum preferentially oxidizes porphyrin-type pigments, 31R-3-(1-hydroxyethyl)-chlorophyllide a and 31R-3-(1-hydroxyethyl)-bacteriochlorophyllide a, in the presence of NAD+ to 3-acetylchlorophyllide a and bacteriochlorophyllide a, respectively, leaving the unreacted 31S-epimers. The enzyme catalyzes both the oxidation of 3HE to 3Ac and the reduction of 3Ac to 3HE, the reverse reaction. In the reverse reaction, BchC with NADH predominately produces 31R-epimeric alcohols from the 3-acetyl-(bacterio)chlorins. BchC of Rhodobacter capsulatus demonstrates the same 31R-selectivity, suggesting that utilization of 31R-epimers in BchC-catalyzed reductions may be conserved across different phyla of photosynthetic bacteria) [Teramura 2019]
Variants in Chlorobaculum tepidum: E46A (inactive) [Lange 2015]; E68A (inactive) [Lange 2015]; H141A (inactive) [Lange 2015]; Y67A (inactive) [Lange 2015]
Subunits in Chlorobaculum tepidum: x * 37000, SDS-PAGE [Lange 2015]; x * 37068, calculated from amino acid sequence [Lange 2015]
Molecular weight in Chlorobaculum tepidum: 37000 Da (x * 37000, SDS-PAGE) [Lange 2015]
pH optimum in Chlorobaculum tepidum: 7.8 (assay at) [Teramura 2019]
Temperature optimum in Chlorobaculum tepidum: 35 °C (assay at) [Teramura 2019]
Cloning in Chlorobaculum tepidum: expressed in Escherichia coli BL21(DE3) cells [Lange 2015]; expression in Escherichia coli [Teramura 2019]; gene bciC, recombinant expression of Strep II-tagged enzyme in Escherichia coli strain [Teramura 2019]
Purification in Chlorobaculum tepidum: glutathione-agarose column chromatography, and gel filtration [Lange 2015]; recombinant Strep II-tagged enzyme from Escherichia coli [Teramura 2019]
Natural substrates and products in Rhodobacter capsulatus: 3-deacetyl-3-(1-hydroxyethyl)bacteriochlorophyllide a + NAD+ -> bacteriochlorophyllide a + NADH + H+ [Wellington 1989, Biel 1983]; 3-devinyl-3-(1-hydroxyethyl)chlorophyllide a + NAD+ -> 3-acetyl-3-devinylchlorophyllide a + NADH + H+ [Wellington 1989]; 31R-3-(1-hydroxyethyl)-bacteriochlorophyllide a + NAD+ -> bacteriochlorophyllide a + NADH + H+ [Teramura 2019]; 31R-3-(1-hydroxyethyl)-chlorophyllide a + NAD+ -> 3-acetylchlorophyllide a + NADH + H+ [Teramura 2019]
Substrates and products in Rhodobacter capsulatus: 3(1)R-3-(1-hydroxyethyl)-bacteriochlorophyllide a + NAD+ <=> bacteriochlorophyllide a + NADH + H+ [Teramura 2019]; 3(1)R-3-(1-hydroxyethyl)-chlorophyllide a + NAD+ <=> 3-acetylchlorophyllide a + NADH + H+ [Teramura 2019]; 3-acetylchlorophyllide a + NADH + H+ <=> 3(1)R-3-(1-hydroxyethyl)-chlorophyllide a + NAD+ [Teramura 2019]; bacteriochlorophyllide a + NADH + H+ <=> 3(1)R-3-(1-hydroxyethyl)-bacteriochlorophyllide a + NAD+ [Teramura 2019]; BchC preferentially oxidizes 31R-3-(1-hydroxyethyl)-chlorophyllide a and 31R-3-(1-hydroxyethyl)-bacteriochlorophyllide a in the presence of NAD+ to 3-acetylchlorophyllide a and bacteriochlorophyllide a, respectively, leaving the unreacted 31S-epimers. The enzyme catalyzes both the oxidation of 3HE to 3Ac and the reduction of 3Ac to 3HE, the reverse reaction. In the reverse reaction, BchC with NADH predominately produces 31R-epimeric alcohols from the 3-acetyl-(bacterio)chlorins. 31R-selectivity, overview. While most naturally occurring (B)Chls including BChl a have a magnesium ion at the center of the cyclic tetrapyrrole ring, zinc-chelated BChl a has been found in some organisms. BchC exhibits oxidation activity on zinc 3-(1-hydroxyethyl)-pheophorbide (Zn-3HE-Pheide) a, albeit at a low level, where the R-epimer is consumed as a substrate to a greater extent than is the S-epimer. The reduction of Zn-3Ac-Pheide a by BchC in the presence of NADH is also observed, predominantly producing the R-epimer of Zn-3HE-Pheide a. The chlorin pigments lacking a central metal, 3HE-Pheide a and 3Ac-Pheide a, are not suitable for substrates of BchC in the presence of NAD+ or NADH, respectively. Thus, the central metal atoms, Mg and Zn, in the substrates are necessary for BchC-catalyzed reaction. Determination of the 31-stereochemistry of 3HEChlide a and 3HE-BChlide a, overview [Teramura 2019]; zinc 3-(1-hydroxyethyl)-pheophorbide + NAD+ <=> zinc 3-acetyl-(1-hydroxyethyl)-pheophorbide + NADH + H+ (the R-epimer is consumed as a substrate to a greater extent than is the S-epimer. The R-epimer is consumed as a substrate in the reverse reaction to a greater extent than is the S-epimer) [Teramura 2019]
Cofactors in Rhodobacter capsulatus: NAD+ [Teramura 2019]
Function in Rhodobacter capsulatus: metabolism (BchC oxidoreductase is involved in bacteriochlorophyll a biosynthesis. The presence of BchC accelerates the 3-vinyl hydration by BchF hydratase of Chlorobaculum tepidum during conversion of chlorophyllide a to 3-acetyl-chlorophyllide a through 3-(1-hydroxyethyl)-chlorophyllide a, indicating that these enzymes work cooperatively to promote efficient bacteriochlorophyll a biosynthesis) [Teramura 2019]; metabolism (the enzyme is involved in bacteriochlorophyll a biosynthesis) [Teramura 2019]; physiological function (BchC of Rhodobacter capsulatus preferentially oxidizes porphyrin-type pigments, 31R-3-(1-hydroxyethyl)-chlorophyllide a and 31R-3-(1-hydroxyethyl)-bacteriochlorophyllide a, in the presence of NAD+ to 3-acetylchlorophyllide a and bacteriochlorophyllide a, respectively, leaving the unreacted 31S-epimers. In the reverse reaction, BchC with NADH predominately produces 31R-epimeric alcohols from the 3-acetyl-(bacterio)chlorins. BchC of Chlorobaculum tepidum demonstrates the same 31R-selectivity, suggesting that utilization of 31R-epimers in BchC-catalyzed reductions may be conserved across different phyla of photosynthetic bacteria. The central metal atoms, Mg and Zn, in the substrates are necessary for BchC-catalyzed reaction) [Teramura 2019]
Expression in Rhodobacter capsulatus: down-regulated (atmospheric oxygen tension (20% 02) reduces the expression of the enzyme compared with low oxygen tension (2% 02)) [Biel 1983]
Subunits in Rhodobacter capsulatus: x * 33006, calculated from amino acid sequence [Wellington 1989]
pH optimum in Rhodobacter capsulatus: 7.8 (assay at) [Teramura 2019]
Temperature optimum in Rhodobacter capsulatus: 35 °C (assay at) [Teramura 2019]
Cloning in Rhodobacter capsulatus: expressed in Escherichia coli BL21(DE3) cells [Ponnampalam 1998]; gene bciC, recombinant expression of Strep II-tagged enzyme in Escherichia coli strain [Teramura 2019]
Purification in Rhodobacter capsulatus: nickel column chromatography [Ponnampalam 1998]; expression in Escherichia coli [Teramura 2019]; recombinant Strep II-tagged enzyme from Escherichia coli [Teramura 2019]
Natural substrates and products in Cereibacter sphaeroides: 2-devinyl-2-(1-hydroxyethyl)chlorophyllide a + NAD+ -> 2-acetyl-2-devinylchlorophyllide a + NADH + H+ [McGlynn 1993]; 3-deacetyl-3-(1-hydroxyethyl)bacteriochlorophyllide a + NAD+ -> bacteriochlorophyllide a + NADH + H+ [McGlynn 1993]
Natural substrates and products in Chlorobaculum tepidum TLS: 3-(hydroxy)ethyl-13-hydroxy-pheophorbide a + NAD+ -> 3-acetyl-13-hydroxy-pheophorbide a + NADH + H+ [Lange 2015]; 3-hydroxyethyl chlorophyllide a + NAD+ -> bacteriopheophorbide a + NADH + H+ [Lange 2015]; bacteriopheophorbide a + NAD+ -> 3-hydroxyethyl-bacteriopheophorbide a + NADH + H+ [Lange 2015]; no activity with 3-hydroxyethyl-bacteriochlorophyll a [Lange 2015]
Natural substrates and products in Cereibacter sphaeroides NCIB 8253: 2-devinyl-2-(1-hydroxyethyl)chlorophyllide a + NAD+ -> 2-acetyl-2-devinylchlorophyllide a + NADH + H+ [McGlynn 1993]; 3-deacetyl-3-(1-hydroxyethyl)bacteriochlorophyllide a + NAD+ -> bacteriochlorophyllide a + NADH + H+ [McGlynn 1993]
Natural substrates and products in Rhodobacter capsulatus B10: 3-deacetyl-3-(1-hydroxyethyl)bacteriochlorophyllide a + NAD+ -> bacteriochlorophyllide a + NADH + H+ [Wellington 1989]; 3-devinyl-3-(1-hydroxyethyl)chlorophyllide a + NAD+ -> 3-acetyl-3-devinylchlorophyllide a + NADH + H+ [Wellington 1989]

Enzyme: EC 1.1.1.396: bacteriochlorophyllide a dehydrogenase.
Class: Oxidoreductases > Acting on the CH-OH group of donors > With NAD+ or NADP+ as acceptor
Synonyms: 2-desacetyl-2-hydroxyethyl bacteriochlorophyllide a dehydrogenase, 3-hydroxyethyl bacteriochlorophyllide a dehydrogenase, bchC, BchC oxidoreductase, oxidoreductase BchC
KEGG pathways: Biosynthesis of secondary metabolites; Porphyrin metabolism
MetaCyc pathways: bacteriochlorophyll a biosynthesis; bacteriochlorophyll b biosynthesis
Protein in Chlorobaculum tepidum: bchC (Q8KCJ7) [Lange 2015]; bchC (Q93ST5) [Teramura 2019]
Names used in Chlorobaculum tepidum: 3-hydroxyethyl bacteriochlorophyllide a dehydrogenase [Lange 2015]; bchC [Lange 2015, Teramura 2019]; BchC oxidoreductase [Teramura 2019]; oxidoreductase BchC [Teramura 2019]
Protein in Rhodobacter capsulatus: bchC (P0CY54) [Wellington 1989, Biel 1983, Biel 1986, Wellington 1991, Ponnampalam 1998]; bchC (D5AP79) [Abada 2002]; studied in [Teramura 2019]
Names used in Rhodobacter capsulatus: 2-desacetyl-2-hydroxyethyl bacteriochlorophyllide a dehydrogenase [Wellington 1989]; bchC [Wellington 1989, Biel 1983, Biel 1986, Wellington 1991, Ponnampalam 1998, Abada 2002, Teramura 2019]; BchC oxidoreductase [Teramura 2019]; oxidoreductase BchC [Teramura 2019]
Protein in Cereibacter sphaeroides: bchC (Q02430) [McGlynn 1993, Penfold 1994]
Names used in Cereibacter sphaeroides: 2-desacetyl-2-hydroxyethyl bacteriochlorophyllide a dehydrogenase [McGlynn 1993]; bchC [McGlynn 1993, Penfold 1994]
Protein in Chlorobaculum tepidum TLS: bchC (Q8KCJ7) [Lange 2015]
Protein in Cereibacter sphaeroides NCIB 8253: bchC (Q02430) [McGlynn 1993]
Protein in Rhodobacter capsulatus B10: bchC (P0CY54) [Wellington 1989]
Protein in Rhodobacter capsulatus SB1003: bchC (D5AP79) [Abada 2002]

References:
[McGlynn 1993] McGlynn, P.; Hunter, C.N. Genetic analysis of the bchC and bchA genes of Rhodobacter sphaeroides (1993), Mol. Gen. Genet., 236, 227-234.
[Wellington 1989] Wellington, C.L.; Beatty, J.T. Promoter mapping and nucleotide sequence of the bchC bacteriochlorophyll biosynthesis gene from Rhodobacter capsulatus (1989), Gene, 83, 251-261.
[Biel 1983] Biel, A.J.; Marrs, B.L. Transcriptional regulation of several genes for bacteriochlorophyll biosynthesis in Rhodopseudomonas capsulata in response to oxygen (1983), J. Bacteriol., 156, 686-694.
[Biel 1986] Biel, A.J. Control of bacteriochlorophyll accumulation by light in Rhodobacter capsulatus (1986), J. Bacteriol., 168, 655-659.
[Wellington 1991] Wellington, C.L.; Taggart, A.K.; Beatty, J.T. Functional significance of overlapping transcripts of crtEF, bchCA, and puf photosynthesis gene operons in Rhodobacter capsulatus (1991), J. Bacteriol., 173, 2954-2961.
[Penfold 1994] Penfold, R.J.; Pemberton, J.M. Sequencing, chromosomal inactivation, and functional expression in Escherichia coli of ppsR, a gene which represses carotenoid and bacteriochlorophyll synthesis in Rhodobacter sphaeroides (1994), J. Bacteriol., 176, 2869-2876.
[Ponnampalam 1998] Ponnampalam, S.N.; Elsen, S.; Bauer, C.E. Aerobic repression of the Rhodobacter capsulatus bchC promoter involves cooperative interactions between CrtJ bound to neighboring palindromes (1998), J. Biol. Chem., 273, 30757-30761.
[Lange 2015] Lange, C.; Kiesel, S.; Peters, S.; Virus, S.; Scheer, H.; Jahn, D.; Moser, J. Broadened substrate specificity of 3-hydroxyethyl bacteriochlorophyllide a dehydrogenase (BchC) indicates a new route for the biosynthesis of bacteriochlorophyll a (2015), J. Biol. Chem., 290, 19697-19709.
[Abada 2002] Abada, E.M.; Balzer, A.; Jaeger, A.; Klug, G. Bacteriochlorophyll-dependent expression of genes for pigment-binding proteins in Rhodobacter capsulatus involves the RegB/RegA two-component system (2002), Mol. Genet. Genomics, 267, 202-209.
[Teramura 2019] Teramura, M.; Tsukatani, Y.; Harada, J.; Hirose, M.; Tamiaki, H. Stereoselective C3-substituent modification and substrate channeling by oxidoreductase BchC in bacteriochlorophyll a biosynthesis (2019), FEBS Lett., 593, 799-809 .